Reaction: 1,2-Diacyl-sn-glycerol(16:0/16:1(9Z)) + Phosphatidylcholine(16:0/16:1(9Z)) = 1-16:0-2-lysophosphatidylcholine + Triacylglycerol (16:0/16:1(9Z)/16:1(9Z))
Not balanced or not checked.
Compounds:
- 1,2-Diacyl-sn-glycerol(16:0/16:1(9Z)) (MNXM1091511; biggM:12dgr1601619Z)
- Phosphatidylcholine(16:0/16:1(9Z)) (MNXM1093719; biggM:pc1601619Z)
- 1-16:0-2-lysophosphatidylcholine (MNXM1091649; biggM:1agpc160)
- Triacylglycerol (16:0/16:1(9Z)/16:1(9Z)) (MNXM1094177; biggM:tag1601619Z1619Z)

The same reaction in each source database:
- BiGG: 1-16:0-2-lysophosphatidylcholine + Triacylglycerol (16:0/16:1(9Z)/16:1(9Z)) = 1,2-Diacyl-sn-glycerol(16:0/16:1(9Z)) + Phosphatidylcholine(16:0/16:1(9Z))

Names: Phospholipid: diacylglycerol acyltransferase (16:0/16:1(9Z)/16:1(9Z))

Source identifiers: BiGG PLDAGAT_PALM_HDE_HDE_PC_2_c
MetaNetX MNXR161997
